Type: synthetic organic

Targets:
1. M1 receptor [CHRM1] (allosteric modulator, negative; pKd 5.8; human; PMID 10860942)
2. M2 receptor [CHRM2] (allosteric modulator, negative; pKd 5.0; human; PMID 10860942)
3. M3 receptor [CHRM3] (allosteric modulator, negative; pKd 5.1; human; PMID 10860942)
4. M4 receptor [CHRM4] (allosteric modulator, neutral; pKd 5.7; human; PMID 10860942)

Ligand: Gö 7874